# BirA regulon

Organism: Ruminococcus gnavus ATCC 29149
Source: RegPrecise 3
Regulator type: Transcription factor
Regulation mode: repressor
Size: 2 genes in 2 operons
Method: comparative genomics reconstruction; positions are relative to the first gene's start codon

Regulated operons:
- bioY. Site: ATGTTAAC-(15)-GTTGACAA at -86 (score 8.7). Genes: bioY (RUMGNA_01549): Substrate-specific component BioY of biotin ECF transporter.
- bioB. Site: TTGTAAAC-(15)-GTTTACAA at -84 (score 8.7). Genes: bioB (RUMGNA_00689): Biotin synthase (EC 2.8.1.6).

Biological process: Biotin biosynthesis
Effector: Biotin
Regulator family: BirA
Regulator locus tag: RUMGNA_02789
Regulog: BirA - Clostridia-3
